MNXR203220: polyprenol dehydrogenase [NAD(P)H]

Reaction: NADH + a di-trans,poly-cis-polyprenal = a di-trans,poly-cis-polyprenol + NAD(+)
Not balanced or not checked.
Compounds:
- NADH (MNXM10; chebi:57945), C21H27N7O14P2, charge -2, SMILES NC(=O)C1=CN([C@@H]2O[C@H](COP(=O)([O-])OP(=O)([O-])OC[C@H]3O[C@@H](N4C=NC5=C4N=CN=C5N)[C@H](O)[C@@H]3O)[C@@H](O)[C@H]2O)C=CC1
- a di-trans,poly-cis-polyprenal (MNXM1560893; rheaP:19536)
- a di-trans,poly-cis-polyprenol (MNXM1560869; rheaP:19496)
- NAD(+) (MNXM8; chebi:57540), C21H26N7O14P2, charge -1, SMILES NC(=O)C1=CC=C[N+]([C@@H]2O[C@H](COP(=O)([O-])OP(=O)([O-])OC[C@H]3O[C@@H](N4C=NC5=C4N=CN=C5N)[C@H](O)[C@@H]3O)[C@@H](O)[C@H]2O)=C1
EC numbers: 1.1.1.441 (polyprenol dehydrogenase [NAD(P)H])

The same reaction in each source database:
- Rhea 80719: a di-trans,poly-cis-polyprenol + NAD(+) = a di-trans,poly-cis-polyprenal + NADH + H(+)
